(GlcNAc)3(LFuc)1(Man)3(Asn)1 (cpd21704) in ModelSEED biochemistry

KEGG G10770

Formed in:
- GDP-L-fucose + (GlcNAc)3(Man)3(Asn)1 <=> GDP + (GlcNAc)3(LFuc)1(Man)3(Asn)1 (rxn39950)
Consumed in:
- UDP-galactose + (GlcNAc)3(LFuc)1(Man)3(Asn)1 <=> UDP + (Gal)1(GlcNAc)3(LFuc)1(Man)3(Asn)1 (rxn39951)